A KEGG reference pathway (all organisms)

Orthologs on the map
* translation initiation factor 2 subunit 1 (EIF2S1, K03237): human EIF2S1; budding yeast SUI2
* translation initiation factor 2 subunit 2 (EIF2S2, K03238): human EIF2S2; budding yeast SUI3
* translation initiation factor eIF-2B subunit alpha (EIF2B1, K03239): human EIF2B1; budding yeast GCN3
* translation initiation factor eIF-2B subunit epsilon (EIF2B5, K03240): human EIF2B5; budding yeast GCD6
* translation initiation factor eIF-2B subunit gamma (EIF2B3, K03241): human EIF2B3; budding yeast GCD1
* translation initiation factor 2 subunit 3 (EIF2S3, K03242): human EIF2S3, EIF2S3B; budding yeast GCD11
* translation initiation factor eIF-2B subunit delta (EIF2B4, K03680): human EIF2B4; budding yeast GCD2
* translation initiation factor eIF-2B subunit beta (EIF2B2, K03754): human EIF2B2; budding yeast GCD7
* molecular chaperone DnaK (dnaK, HSPA9, K04043): human HSPA9; budding yeast ECM10, SSC1, SSQ1; E. coli dnaK
* chaperonin GroEL (groEL, HSPD1, K04077) [EC 5.6.1.7]: human HSPD1; budding yeast TCM62, HSP60; E. coli groL
* molecular chaperone HtpG (HSP90A, htpG, K04079): human HSP90AA1, HSP90AB1; budding yeast HSC82, HSP82; E. coli htpG
* cyclic AMP-dependent transcription factor ATF-4 (ATF4, CREB2, K04374): human ATF4
* DNA damage-inducible transcript 3 (DDIT3, CHOP, K04452): human DDIT3
* tumor necrosis factor receptor superfamily member 10A/B (TNFRSF10A_B, TRAILR1_2, K04722): human TNFRSF10D, TNFRSF10C, TNFRSF10B, TNFRSF10A
* serine/threonine-protein phosphatase PP1 catalytic subunit (PPP1C, K06269) [EC 3.1.3.16]: human PPP1CA, PPP1CB, PPP1CC; budding yeast PPZ2, GLC7, PPZ1, PPQ1
* serine/threonine-protein kinase mTOR (MTOR, FRAP, K07203) [EC 2.7.11.1]: human MTOR; budding yeast TOR1, TOR2
* regulatory associated protein of mTOR (RAPTOR, K07204): human RPTOR; budding yeast KOG1
* glutathione-specific gamma-glutamylcyclotransferase (CHAC, chaC, K07232) [EC 4.3.2.7]: human CHAC2, CHAC1; budding yeast GCG1; E. coli chaC
* target of rapamycin complex subunit LST8 (MLST8, GBL, K08266): human MLST8; budding yeast LST8
* DNA-damage-inducible transcript 4 (DDIT4, REDD1, K08270): human DDIT4
* GABA(A) receptor-associated protein (GABARAP, ATG8, K08341): human GABARAP, GABARAPL2, GABARAPL1; budding yeast ATG8
* ATP-dependent Lon protease (LONP1, PRSS15, K08675) [EC 3.4.21.53]: human LONP1; budding yeast PIM1
* eukaryotic translation initiation factor 2-alpha kinase 3 (EIF2AK3, PERK, K08860) [EC 2.7.11.1]: human EIF2AK3
* activating transcription factor 3 (ATF3, LRF1, K09032): human ATF3
* activating transcription factor 5 (ATF5, K09044): human ATF5
* endoplasmic reticulum chaperone BiP (HSPA5, BIP, K09490) [EC 5.6.1.10]: human HSPA5; budding yeast KAR2
* phorbol-12-myristate-13-acetate-induced protein 1 (PMAIP1, NOXA, K10131): human PMAIP1
* Bcl-2-binding component 3 (BBC3, PUMA, K10132): human BBC3
* telomere length regulation protein (TELO2, TEL2, K11137): human TELO2; budding yeast TEL2
* protein phosphatase 1 regulatory subunit 15A (PPP1R15A, GADD34, K14019): human PPP1R15A
* tRNA Met (tRNA-Met, K14230): human TRX-CAT1-1, TRX-CAT1-4, TRM-CAT7-1, TRX-CAT1-3, TRM-CAT3-2, TRM-CAT2-1, TRM-CAT1-1, TRM-CAT3-1, TRM-CAT6-1, TRX-CAT1-8, TRX-CAT1-6, TRM-CAT5-1, TRX-CAT1-7, TRX-CAT1-5, TRM-CAT4-2, TRM-CAT4-1, TRM-CAT5-2, TRM-CAT4-3, MT-TM, TRX-CAT1-2; budding yeast YNCC0008W, EMT1, IMT4, EMT5, EMT3, IMT3, EMT4, IMT1, EMT2, IMT2, tM(CAU)Q1, tM(CAU)Q2; E. coli metU, metT, ileY, metZ, metW, metV, ileX, metY
* proline-rich AKT1 substrate 1 (AKT1S1, PRAS40, K16184): human AKT1S1
* eukaryotic translation initiation factor 2-alpha kinase 1 (EIF2AK1, K16194) [EC 2.7.11.1]: human EIF2AK1
* eukaryotic translation initiation factor 2-alpha kinase 2 (EIF2AK2, K16195) [EC 2.7.11.1]: human EIF2AK2
* eukaryotic translation initiation factor 2-alpha kinase 4 (EIF2AK4, GCN2, K16196) [EC 2.7.11.1]: human EIF2AK4; budding yeast GCN2
* protein phosphatase 1 regulatory subunit 15B (PPP1R15B, CREP, K17558): human PPP1R15B
* tribbles homolog 3 (TRIB3, K19518): human TRIB3
* growth factor receptor-bound protein 10 (GRB10, K20064): human GRB10
* DEP domain-containing mTOR-interacting protein (DEPTOR, K20402): human DEPTOR
* TELO2-interacting protein 1 (TTI1, K20403): human TTI1; budding yeast TTI1
* fibroblast growth factor 21 (FGF21, K22429): human FGF21
* coiled-coil-helix-coiled-coil-helix domain-containing protein 2 (CHCHD2, K22758): human CHCHD2; budding yeast MIX17
* coiled-coil-helix-coiled-coil-helix domain-containing protein 10 (CHCHD10, K22759): human CHCHD10
* metalloendopeptidase OMA1, mitochondrial (OMA1, K23010) [EC 3.4.24.-]: human OMA1; budding yeast OMA1
* DAP3-binding cell death enhancer 1 (DELE1, K29051): human DELE1

Compounds
* Heme (C00032)
* GDP (C00035)
* GTP (C00044)

The pathway described above: Integrated stress response (ISR) signaling pathway
KEGG reference pathway map04156
Class: Cellular Processes > Cell growth and death

Related pathways
* Autophagy - animal (map04140)
* Protein processing in endoplasmic reticulum (map04141)
* mTOR signaling pathway (map04150)
* Apoptosis (map04210)

References
* Lu HJ et al. Mammalian integrated stress responses in stressed organelles and their functions. Acta Pharmacol Sin 45:1095-1114 (2024) doi:10.1038/s41401-023-01225-0
* Kalinin A et al. Integrated Stress Response (ISR) Pathway: Unraveling Its Role in Cellular Senescence. Int J Mol Sci 24:ijms242417423 (2023) doi:10.3390/ijms242417423
* Kalinin A et al. Integrated Stress Response (ISR) Modulators in Vascular Diseases. Cells 15:cells15010002 (2025) doi:10.3390/cells15010002
* Jiang W et al. Current Knowledge of the Integrated Stress Response in the Development and Management of Acute Myeloid Leukemia: A Novel Target with Encouraging Progress. Drug Des Devel Ther 19:11269-11288 (2025) doi:10.2147/DDDT.S573043
* Paerhati P et al. Advancements in Activating Transcription Factor 5 Function in Regulating Cell Stress and Survival. Int J Mol Sci 23:ijms23137129 (2022) doi:10.3390/ijms23137129
* Ruan Y et al. CHCHD2 and CHCHD10 regulate mitochondrial dynamics and integrated stress response. Cell Death Dis 13:156 (2022) doi:10.1038/s41419-022-04602-5
